Organism: Homo sapiens
Source: HGNC, mainclass

Members (13):
CDH10, CDH11, CDH12, CDH18, CDH19, CDH20, CDH22, CDH24, CDH5, CDH6, CDH7, CDH8, CDH9

Category: Type II classical cadherins